PTGES3, prostaglandin E synthase 3 (cytosolic) (Macaca mulatta)
============================================================

Lipid-related gene in the LIPID MAPS Proteome Database (LMP014730). Gene ID 713353. UniProt F6Q847.

Alternate names: prostaglandin E synthase 3;
Map Location: chromosome:11
KEGG pathways: Arachidonic acid metabolism; Metabolic pathways
GO process: cell proliferation (IEA); glucocorticoid receptor signaling pathway (IEA); glycogen biosynthetic process (IEA); lung saccule development (IEA); skin development (IEA)
Domains: CS domain; HSP20-like chaperone